POMK (Homo sapiens): relations recorded in Comparative Toxicogenomics Database

POMK is affected by 17beta-estradiol [PMID 23019147, 31614463]; acrolein [PMID 32699268]; alpha-pinene [PMID 32699268]; benzo[a]pyrene [PMID 27901495]; butanal [PMID 26079696]; ivermectin [PMID 32959892]; ozone [PMID 32699268]; urethane [PMID 28818685]; volatile organic compound [PMID 32699268].